Type: synthetic organic

Targets:
1. Excitatory amino acid transporter 2 [SLC1A2] (inhibitor, inhibition, non-selective; pKB 4.7; human; PMID 9145919)
2. Excitatory amino acid transporter 4 [SLC1A6] (inhibitor, inhibition, non-selective; pKi 4.3; human; PMID 11299317)

Ligand: threo-3-methylglutamate